L-alanine biosynthesis III

Organisms with evidence: Bacillus subtilis subtilis 168, Escherichia coli K-12 substr. MG1655, Homo sapiens
Source: MetaCyc

Identifier: PWY0-1021
Pathway class: L-alanine Biosynthesis
Part of: superpathway of L-alanine biosynthesis
Expected taxonomic range: Eukaryota; Bacteria
References: PMID 10753862

Summary:
Alanine is an essential component of protein (as L-alanine) and peptidoglycan (as a roughly 3:1 mix of D-alanine and L-alanine). Only about a tenth of total alanine synthesized is incorporated into peptidoglycan.

At least three pathways (alanine biosynthesis I, alanine biosynthesis II, and alanine biosynthesis III) contribute to the synthesis of alanine. This pathway is carried out in a single step by cysteine desulfurase, in a reaction that is critical for generation of iron-sulfur clusters, thiouridine groups in tRNAs, and a number of other sulfur- and selenium-containing proteins. Although this pathway does generate alanine, a major role in generating the cellular supply of alanine has not been demonstrated.

Reactions in order:
1. L-cysteine + an unsulfurated [sulfur carrier] => L-alanine + a sulfurated [sulfur carrier] (EC 2.8.1.7; RXN-12588)
   enzyme: L-cysteine desulfurase [Saccharomyces cerevisiae], encoded by NFS1 (YCL017C); cofactors: pyridoxal 5'-phosphate; located in mitochondrion
   enzyme: L-cysteine desulfurase [Escherichia coli], encoded by sufS (b1680); cofactors: pyridoxal 5'-phosphate; activated by sulfur carrier protein SufE; located in cytosol
   enzyme: cysteine desulfurtrase [Bacillus subtilis], encoded by iscS (BSU29590)
   enzyme: cysteine desulfurase [Homo sapiens], encoded by NFS1 (HUSSY-08)
   enzyme: cysteine desulfurase [Escherichia coli], encoded by iscS (b2530); located in cytosol

Genes (3): NFS1, sufS, iscS
